uracil degradation I (reductive)

Organisms with evidence: Zea mays, Arabidopsis thaliana, Limonium latifolium, Triticum aestivum, Zea mays
Source: PlantCyc 17.0

Identifier: PWY-3982
Pathway class: Uracil Degradation; β Alanine Biosynthesis
Expected taxonomic range: Pseudomonadota; Viridiplantae; Mammalia
References: PMID 11161056, 13428756, 8650301, 19413687, 16540542

Summary:
General Information: Pyrimidines can be catabolized through three different pathways. The best characterized is the reductive pathway (this pathway and thymine degradation(reductive)) in which pyrimidines are reduced toβ-amino acids, CO2 and ammonia. The pathway is found in mammals, microorganisms and plants [PMID 13428755, 13416173, 8650301]. The oxidative pathway is only found in a few bacterial species and has not been characterized nearly as well. In it uracil is converted to urea and malonate via barbiturate [PMID 12981104, 14955523]. A third pathway has recently been discovered in E. coli and other bacteria, but has not been characterized yet [PMID 16540542]. β-alanine is a central component of (R)-pantothenate and γ-butyrobetaine biosynthesis. In bacteria the synthesis of β-alanine occurs through the decarboxylation of L-aspartate. This route of biosynthesis however appears to be unique to prokaryotes and absent in eukaryotes. In several plants species as well as mammals β-alanine was shown to be derived from the degradation of uracil [PMID 8650301]. Radiotracer experiments in germinating grains of Triticum sativum and whole plants of Limonium latifolium showed that uracil can be efficiently converted to the β-alanine. Experiments in Arabidopsis plants indicate that pyrimidine degradation may play an important role in re-allocating nitrogen stored in pyrimidines to general nitrogen metabolism pathways under conditions of low nitrogen [PMID 19413687]. In Arabidopsis thaliana: In Arabidopsis thaliana, at least three different enzymes have been linked to this pathway based on mutant phenotypes. Mutant plants (pyd1, pyd2, and pyd3) have increased levels of uracil and decreased release of labeled CO2 from C14-labeled uracil [PMID 19413687]. Furthermore, pyd2 and pyd3 mutants cannot survive on uracil as their sole nitrogen source indicating that these two enzymes are required for uracil catabolism. pyd1 mutants can survive on uracil and have a higher fraction of labeled uracil metabolized than the other two mutants suggesting that another may catalyze the first reaction in the pathway or that an alternative route of uracil degradation that still includes the second and and third reactions shown in this pathway [PMID 19413687]. Transcripts of all three Arabidopsis genes associated with this pathway (PYD1, 2, and 3), are up-regulated by growth under low nitrogen conditions or in the presence of high levels of uracil [PMID 19413687]. Currently, very little is known about the sub-cellular compartmentation of this pathway. But, the finding that PYD1 localizes to the plastid, PYD2 to the secretory system, and PYD3 to the cytosol indicates that this degradation pathway may be associated with more than one organelle [PMID 19413687] and that various intermediates may need to be transported during the catabolic process.

Steps:
1. uracil + NADPH + H+ <=> 5,6-dihydrouracil + NADP+ (EC 1.3.1.2; 1.3.1.2-RXN)
   enzyme: dihydropyrimidine dehydrogenase [Arabidopsis thaliana], encoded by AT3G17810; located in plastid; evidence: PMID 19413687. Note: Although the activity of this enzyme has not been characterized in vivo or in vitro, mutant analyses indicate the importance of this enzyme for uracil catabolism in Arabidopsis thaliana. Similar enzymes from animals and humans that have an additional N-terminal domain work exclusively with NADPH. The true co-substrate(s) of PYD1 have not yet been identified and it could potentially use NADH as a reducing agent as well. Moreover, the lack of DHPDH activity in vitro for PYD1 suggests that it may have a compulsory protein interaction partner that has not yet been discovered. Mutants that lack a full-length functional copy of this gene have higher levels of uracil and decreased levels of CO2 production from C14-labeled uracil. However, pyd1 mutant plants can survive on uracil as their sole nitrogen source. Interestingly, many transcripts related to de novo pyrimidine biosynthesis are up-regulated in pyd1 mutants, while several other transcripts related to pyrimidine metabolism are also altered, suggesting potentially complex modes of transcriptional control of these biochemical pathways. PYD1 transcript levels rise in response to reduced nitrogen levels. This finding, as well as mutant growth responses indicate that the uracil degradation pathway may be important for releasing nitrogen stored in pyrimidines for general nitrogen metabolism under conditions of low nitrogren. It is possible that PYD1 may also help to catalyze the reduction of thymine to dihydrothymine but this has not been backed up with experimental support to date.
2. H2O + 5,6-dihydrouracil <=> H+ + 3-ureidopropanoate (EC 3.5.2.2; DIHYDROPYRIMIDINASE-RXN)
   enzyme: dihydropyrimidase [Triticum aestivum], gene not recorded. Note: Extracts of germinating wheat germ were shown to contain dihydropyrimidase activity (specific activity ranging from 4 to 33 nmol product formed.h^-1.mg^-1 protein. This enzyme activity was present even in dry wheat grains and increased little for the first 24 h at which point it markedly increased. At the time of this review the enzyme has not been characterized or purified.
   enzyme: 5,6-dihydrouracil dihydropyrimidinase [Arabidopsis thaliana], encoded by PYD2 (AT5G12200); evidence: PMID 12626710, 19413687. Note: PYD2 from Arabidopsis can complement a pyd2 mutant in Saccharomyces kluyveri indicating that it has dihydropyrimidinase activity. In addition, mutant analyses indicate the importance of this enzyme for uracil catabolism in Arabidopsis thaliana col. Mutants that lack a full-length functional copy of this gene have higher levels of uracil and decreased levels of CO2 production from C14-labeled uracil. In addition, pyd2 mutant plants cannot survive on uracil as their sole nitrogen source suggesting that this enzyme is required for uracil catabolism in Arabidopsis thaliana col. A PYD2-GFP fusion localizes to the secretory system in transformed Arabidopsis mesophyll cells. Based on analyses of similar proteins from other species, it is likely that this enzyme functions in thymine degradation (reductive) and can also catalyze the addition of water to 5,6-dihydrothymine, leading to the production of 3-ureido-isobutyrate, but, this has not been verified in vivo or in vitro.
3. 3-ureidopropanoate + H2O + 2 H+ => β-alanine + ammonium + CO2 (EC 3.5.1.6; BETA-UREIDOPROPIONASE-RXN)
   enzyme: β-ureidopropionase [Zea mays], gene not recorded; evidence: PMID 11161056. Note: The native enzyme with β-ureidopropionase activity was isolated from shoots of Zea mays. The enzyme was shown to convert β-ureidopropionate and β-ureidoisobutyrate into β-alanine and β-isobutyrate. The pH optimum for the enzyme was broad at mildly acidic pH values. There was little changes in enzyme activity between pH 6.0 and 7.2. However, enzyme activity decreased at more alkaline pH values. Additionally, maize β-ureidopropionase appears to be Zn2+-dependent. The enzyme was also shown to be very sensitive to inhibition by thiol derivatizing agents, and addition of Cu2+, iodoacetamide or p-chloromercuribenzene-sulfonic acid completely inactivated the enzyme [PMID 11161056].
   enzyme: β-ureidopropionase [Arabidopsis thaliana], gene not recorded; evidence: PMID 11161056, 19413687. Note: The PYD3 gene from Arabidopsis thaliana encoding an enzyme with β-ureidopropionase activity was isolated and expressed in E. coli. The recombinant protein was shown to convert β-ureidopropionate into β-alanine. The specific activity of the recombinant enzyme was determined at 30 nmol.min^-1.mg^-1 protein at a substrate concentration of 8 μM. Size exclusion chromatography indicated that the molecular mass of the recombinant enzyme at pH 7.3 was around 400 kDa. At pH 5.6 in the absence of glycerol a single peak of approximately 90 kDa was found, corresponding to the dimeric form of the enzyme. Native PAGE analysis on the other hand showed three high molecular mass bands which contained a single 43 kDa band by SDS-PAGE. These experiments suggest a high degree of aggregation of the protein. Based on analyses of similar proteins from other species, it is likely that this enzyme functions in thymine degradation (reductive) and can also lead to the production of 3-amino-2-methylpropanoate from 3-(carbamoylamino)-2-methylpropanoate, but, this has not been verified in vivo or in vitro.

Genes (2): AT3G17810, PYD2
